A drug

Properties
  Formula: C15H21NO3
  Exact mass: 263.1521
  Mol weight: 263.33

Efficacy
  Analgesic (narcotic), Opioid receptor agonist

Targets
  OPRM1

Pathways of the targets
  Neuroactive ligand-receptor interaction (hsa04080)
  Morphine addiction (hsa05032)

Class
  Neuropsychiatric agent
  DG01564  Opioid receptor agonist
  DG01563  mu-Opioid receptor agonist
  Analgesic
  DG01984  Opioid analgesics

The drug described above: Hydroxypethidine (INN)
KEGG drug D12681
Also called: Bemidone

Classification
  Drug groups > Neuropsychiatric agent > DG01564  Opioid receptor agonist > DG01563  mu-Opioid receptor agonist
  Drug groups > Analgesic > DG01984  Opioid analgesics
  Target-based classification of drugs > G Protein-coupled receptors > Rhodopsin family > Opioid > OPRM1
  Narcotics and psychotropics in Japan [br08308.html] > Narcotics by Control Act Article 2 Table 1 (76 substances)

Comment
  Pethidine derivative

Cross-references
  CAS: 468-56-4
  PubChem: 497621094
